developmental pluripotency-associated protein 3
KEGG ortholog K28990
Symbol: DPPA3

[Genes in model organisms]
- Homo sapiens (human): DPPA3
